# 3-keto-L-gulonate 6-phosphate decarboxylase sgbH (3-keto-L-gulonate-6-phosphate decarboxylase sgbH, sgbH, UniProt P37678)

Organism: Escherichia coli K-12
EC: 4.1.1.85

## Reactions catalysed
3-keto-L-gulonate 6-phosphate + Hydrogen Ion => Carbon dioxide + Xylulose 5-phosphate
3-keto-L-gulonate 6-phosphate + Hydrogen Ion => Carbon dioxide + L-xylulose -5-phosphate
3-keto-L-gulonate 6-phosphate => L-xylulose -5-phosphate

## Function
Involved in catalytic activity. Catalyzes the decarboxylation of 3-keto-L-gulonate-6-P into L-xylulose-5-P. May be involved in the utilization of 2,3- diketo-L-gulonate.